A drug

Properties:
Source: Ursus arctos, Selenarctos thibetanus
Component: Bile acid, Ursodeoxycholic acid, Chenodeoxycholic acid, Cholic acid, Tauroursodeoxycholic acid, Deoxycholic acid

Efficacy:
Antipyretic, Antispasmodic, Choleretic, Stomachic

This drug is Bear bile (JP18).
KEGG drug D06797

Classification:
Classification of Japanese OTC drugs > Agents for digestive organs > 11 Stomachics
Classification of Japanese OTC drugs > Agents for digestive organs > 13 Digestives
Risk category of Japanese OTC drugs > Third-class OTC drugs > Crude drugs > Bear bile
Crude drugs > Animals > Mammals
Drugs listed in the Japanese Pharmacopoeia > Crude drugs

Comment:
Ursidae Ursus arctos bile (dried)
Major component: Bile acid

Cross-references:
PubChem: 47208448
